# mini-ykkC regulon

Organism: Rhodobacterales bacterium HTCC2654
Source: RegPrecise 3
Regulator type: RNA regulatory element
Size: 1 genes in 1 operons
Method: comparative genomics reconstruction; positions are relative to the first gene's start codon

Regulated operons:
Operon COG4125
  Element: CGGTCATCAGGACGA... at -69 (score 27.4)
  COG4125 (RB2654_05847): Predicted membrane protein

Biological process: Multidrug resistance
Regulator family: RF01068
Regulog: mini-ykkC - Rhodobacterales
